Organism: Homo sapiens
Source: CancerGeneCensus, tumour types somatic

Members (3):
1. NUTM2B, NUTM2D, YWHAE

Category: endometrial stromal sarcoma